Caption: Polarization Pathways of a Naïve Immune Cell. This diagram highlights the molecule cues guiding immune cell polarization. In step 1, differentiation is initiated by a specific cytokine. In step 2, cytokine signaling leads to activation of lineage-defining transcription factors for Type 1, Type 2, and Type 3 polarization. Finally, in step 3, each cell type can produce a unique set of effector cytokines based on the polarization pathway. Created in Biorender
Paper: Unique Immune Polarization of the Lung Allograft- Implications for Organ-Specific Immunoregulation and Tolerance Induction. Erica Leyder, et al. Transplantation. 2026 Feb 01;110(2). PMC12503030, F3
Pathway figure: Polarization Pathways of a Naïve Immune Cell
